D-alanine biosynthesis in Ligilactobacillus salivarius (strain UCC118) (Lactobacillus salivarius)

Class: Amino-acid biosynthesis

Sub-pathway: D-alanine from L-alanine
Step 1 of 1: Alanine racemase, gene alr (LSL_0358), UniProt Q1WV14, EC 5.1.1.1
  L-alanine = D-alanine [RHEA:20249]
  Cofactors: pyridoxal 5'-phosphate
  Function: Catalyzes the interconversion of L-alanine and D-alanine. May also act on other amino acids.
  Evidence for the pathway: by sequence model
